Saccharomyces cerevisiae S288C: enzymatic reactions outside pathways, EC 3.2

Source: YeastPathways

Reactions:
- a chitodextrin + n H2O => n N,N'-diacetylchitobiose + N,N',N''-triacetylchitotriose (EC 3.2.1.202; RXN-12623)
   enzyme: endochitinase, encoded by CTS1 (YLR286C)
   enzyme: ChiTinaSe, encoded by CTS2 (YDR371W)
- a chitodextrin + n H2O => n+1 N,N'-diacetylchitobiose (EC 3.2.1.200; RXN-12309)
   enzyme: putative chitinase, encoded by CTS2 (YDR371W)
- cholesteryl-β-D-glucoside + H2O => cholesterol + D-glucopyranose (EC 3.2.1.104; STERYL-BETA-GLUCOSIDASE-RXN)
   enzyme: cholesteryl-β-D-glucosidase, encoded by Egh1 (YIR007W); evidence: experimental, PMID 26116408
- a (1→4)-α-D-glucan + H2O => a (1→4)-α-D-glucan + D-glucopyranose (EC 3.2.1.20; MALTODEXGLUCOSID-RXN)
   enzyme: alpha-glucosidase MALS, encoded by MAL32 (YBR299W)
   enzyme: alpha-D-glucosidase, encoded by IMA4 (YJL221C)
   enzyme: alpha glucosidase, encoded by IMA5 (YJL216C), IMA3 (YIL172C), IMA1 (YGR287C)
   enzyme: maltase, encoded by MAL12 (YGR292W)
   enzyme: IsoMAltase, encoded by IMA2 (YOL157C)
- ergosterol 3-O-β-D-glucoside + H2O => ergosterol + D-glucopyranose (EC 3.2.1.104; RXN3O-9782)
   enzyme: ergosteryl-β-D-glucosidase, encoded by Egh1 (YIR007W); inhibited by D-glucono-1,5-lactone; evidence: experimental, PMID 26116408. Note: D-glucono-1,5-lactone inhibited with an IC50 of 0.6 mM using p-nitrophenyl-β-D-glucopyranoside as substrate. Non-substrates included 3-O-β-glucosides and flavonoid glycosides containing non-glucose sugars [PMID 21216897].
- 2-O-(6-phospho-α-D-mannosyl)-D-glycerate + H2O => D-mannopyranose 6-phosphate + D-glycerate (EC 3.2.1; RXN0-5216)
   enzyme: alpha mannosidase, encoded by AMS1 (YGL156W)
- an N3-methyladenine in DNA + H2O => a DNA containing an apurinic/apyrimidinic site + 3-methyladenine (EC 3.2.2.20; RXN0-5189)
   enzyme: DNA-3-methyladenine glycosylase, encoded by MAG1 (YER142C)
- maltotriose + H2O => maltose + D-glucopyranose (EC 3.2.1.20; RXN0-5183)
   enzyme: IsoMAltase, encoded by IMA2 (YOL157C)
   enzyme: alpha glucosidase, encoded by IMA5 (YJL216C), IMA3 (YIL172C), IMA1 (YGR287C)
   enzyme: alpha-D-glucosidase, encoded by IMA4 (YJL221C)
   enzyme: alpha-glucosidase MALS, encoded by MAL32 (YBR299W)
   enzyme: maltase, encoded by MAL12 (YGR292W)
- a uracil in DNA + H2O => a DNA containing an apurinic/apyrimidinic site + uracil (EC 3.2.2.27; RXN0-2584)
   enzyme: Uracil DNA N-Glycosylase, encoded by UNG1 (YML021C)
- a β-D-fructofuranoside + H2O => β-D-fructofuranose + a glycoside (EC 3.2.1.26; RXN-9985)
   enzyme: invertase, encoded by SUC2 (YIL162W)
- a homogalacturonan + H2O => a homogalacturonan + a homogalacturonan (EC 3.2.1.15; RXN-2103)
   enzyme: endo-polygalacturonase, encoded by PGU1 (YJR153W)
- a β-D-glucan with a C3-substituted glucose + H2O => Beta-D-Glucan-3-Substitut-Red-End + a β-D glucan (EC 3.2.1.6; 3.2.1.6-RXN)
   enzyme: Daughter Specific Expression, encoded by DSE4 (YNR067C)
- a 1,3-β-D-glucan + H2O => α-D-glucopyranose + a 1,3-β-D-glucan (EC 3.2.1.58; 3.2.1.58-RXN)
   enzyme: exo-1,3-beta-glucanase, encoded by SPR1 (YOR190W), EXG1 (YLR300W), EXG2 (YDR261C)
   enzyme: endo-beta-1,3-glucanase, encoded by BGL2 (YGR282C)
- sucrose + H2O => β-D-fructofuranose + D-glucopyranose (EC 3.2.1.26, 3.2.1.48; 3.2.1.48-RXN)
   enzyme: invertase, encoded by SUC2 (YIL162W)
- a 1,3-β-D-glucan + H2O => a 1,3-β-D-glucan + D-glucopyranose (EC 3.2.1.39; 3.2.1.39-RXN)
   enzyme: putative glucan endo-1,3-beta-D-glucosidase, encoded by SCW11 (YGL028C)
- sucrose 6G-phosphate + H2O => β-D-glucose 6-phosphate + β-D-fructofuranose (EC 3.2.1; 3.2.1.26-RXN)
   enzyme: invertase, encoded by SUC2 (YIL162W)
- an α-D-mannoside + H2O => α-D-mannopyranose + a non glycosylated sugar acceptor (EC 3.2.1.24; 3.2.1.24-RXN)
   enzyme: alpha mannosidase, encoded by AMS1 (YGL156W)
- chitin + H2O => 2 chitodextrin (EC 3.2.1.14; 3.2.1.14-RXN)
   enzyme: endochitinase, encoded by CTS1 (YLR286C)
   enzyme: ChiTinaSe, encoded by CTS2 (YDR371W)
- Glc3Man9(GlcNAc)2-[protein] + H2O => Glc2Man9(GlcNAc)2-[protein] + β-D-glucopyranose (EC 3.2.1.106; 3.2.1.106-RXN)
   enzyme: Glc3Man9GlcNAc2 α-1,2-glucosidase, encoded by CWH41 (YGL027C); inhibited by 1-deoxynojirimycin; evidence: experimental, PMID 11971867
- an unbranched α-(1,6)-D-mannan + H2O => 2 (1,6)-α-D-mannan oligosaccharide (EC 3.2.1.101; 3.2.1.101-RXN)
   enzyme: putative mannan endo-1,6-alpha-mannosidase, encoded by DFG5 (YMR238W)
   enzyme: Defective Cell Wall, encoded by DCW1 (YKL046C)
- isomaltose + H2O => α-D-glucopyranose + D-glucopyranose (EC 3.2.1.10; 3.2.1.10-RXN)
   enzyme: oligo-1,6-glucosidase, encoded by IMA4 (YJL221C), IMA5 (YJL216C), IMA3 (YIL172C), IMA1 (YGR287C), IMA2 (YOL157C)
- an α-limit dextrin => a debranched α-limit dextrin (EC 3.2.1.33, 2.4.1.25; RXN-19947)
   enzyme: bifunctional 4-alpha-glucanotransferase/amylo-alpha-1,6-glucosidase, encoded by GDB1 (YPR184W)
- α-D,α-D-digalacturonate + H2O => 2 D-galactopyranuronate (EC 3.2.1.15; RXN-19792)
   enzyme: endo-polygalacturonase, encoded by PGU1 (YJR153W)
- Man8(GlcNAc)2-[protein] (isomer 8A1,2,3B1,3) + H2O => Man7(GlcNAc)2-[protein] (isomer 7A1,2,3B3) + β-D-mannopyranose (EC 3.2.1.210; RXN-18916)
   enzyme: (mannosyl)8(N-acetylglucosaminyl)2 α-1,2-mannosidase, encoded by MNL1 (YHR204W); evidence: PMID 21979948
- Man9GlcNAc2-[protein]  (isomer 9A1,2,3B1,2,3) + H2O => Man8(GlcNAc)2-[protein] (isomer 8A1,2,3B1,3) + β-D-mannopyranose (EC 3.2.1.209; RXN-18909)
   enzyme: Man9GlcNAc2 1,2-α-mannosidase, encoded by MNS1 (YJR131W); cofactors: Ca2+; inhibited by 1-deoxymannojirimycin, kifunensine; evidence: experimental, PMID 3049586, 1822240, 9878780
- GlcMan9(GlcNAc)2-[protein] + H2O => Man9GlcNAc2-[protein]  (isomer 9A1,2,3B1,2,3) + α-D-glucopyranose (EC 3.2.1.207; RXN-18908)
   enzyme: Glc1Man9GlcNAc2 α-1,3-glucosidase, encoded by GTB1 (YDR221W) + ROT2 (YBR229C); inhibited by 1-deoxynojirimycin (competitive); evidence: experimental, PMID 6216253, 8910335
- Glc2Man9(GlcNAc)2-[protein] + H2O => GlcMan9(GlcNAc)2-[protein] + α-D-glucopyranose (EC 3.2.1.207; RXN-18907)
   enzyme: Glc2Man9GlcNAc2 α-1,3-glucosidase, encoded by GTB1 (YDR221W) + ROT2 (YBR229C); inhibited by 1-deoxynojirimycin (competitive); evidence: experimental, PMID 6216253, 8910335
- maltose + H2O => 2 D-glucopyranose (EC 3.2.1.20; RXN-15910)
   enzyme: IsoMAltase, encoded by IMA2 (YOL157C)
   enzyme: alpha glucosidase, encoded by IMA5 (YJL216C), IMA3 (YIL172C), IMA1 (YGR287C)
   enzyme: alpha-D-glucosidase, encoded by IMA4 (YJL221C)
   enzyme: alpha-glucosidase MALS, encoded by MAL32 (YBR299W)
   enzyme: maltase, encoded by MAL12 (YGR292W)
